A compound

Properties
- Formula: C18H28O3
- Exact mass: 292.2038
- Mol weight: 292.41

Reactions
- 9,10-EOT <=> this compound (R07866)

Pathways
- alpha-Linolenic acid metabolism (map00592)
- Biosynthesis of secondary metabolites (map01110)

Classification
- Lipids > FA  Fatty acyls > FA02 Octadecanoids > FA0200 Other Octadecanoids

The compound described above: 10-OPDA
KEGG compound C16325
Also called: 10-Oxo-11,15-phytodienoic acid; (11Z,15Z)-10-Oxo-11,15-phytodienoic acid

Cross-references
- PubChem: 47205633
- ChEBI: 80446
- NIKKAJI: J264.010D
